Potential therapeutic targets in modulating autophagy in the treatment or prevention of infectious diseases
Eating the enemy within: autophagy in infectious diseases. A Orvedahl, et al. Cell Death Differ. ;16(1):57-69. PMC2736877, Figure 3

Potential therapeutic targets in modulating autophagy in the treatment or prevention of infectious diseases. (1) Inhibition of microbial virulence factors that evade or subvert host autophagy. (2) Stimulation of autophagy with pharmacological agents (i.e., rapamycin or novel compounds such as SMERs, small molecule enhancers of rapamycin-induced autophagy). (3) Autophagy regulation through activation of innate immunity signaling receptors. (4) Vaccine enhancement by targeting antigens to the autophagy pathway by fusion with the autophagy protein, LC3. (5) Selective inhibition of microbial autophagy in eukaryotic pathogens that utilize their own autophagy as a virulence pathway

Candidate Homo sapiens genes, from OCR of the figure and alias matching: MTOR, BCL2, MAP1LC3A
